Cytokinetic bridge;Cytosol;Mitotic spindle
Organism: Homo sapiens
Source: HPA subcellular, additional location

Members (3):
1. FER1L6, HNF4G, NUDCD2